Organism: Homo sapiens

Regulation collected from pathway and interaction resources:
- Binding partners, no direction known: MT2A [HPRD, SPIKE; PMID 15541360, 17145710]

Intercellular roles and location: intracellular

Target: EOLA1
Identifier: Q8TE69
Protein name: Protein EOLA1